MNXR167753: reaction in the MetaNetX namespace

Reaction: dodecanoyl-CoA + 1-hexadecanoyl-sn-glycero-3-phospho-(1'-sn-glycerol) = CoA + 1-hexadecanoyl-2-dodecanoyl-sn-glycero-3-phospho-(1'-sn-glycerol)
Mass and charge balanced.
Compounds:
- dodecanoyl-CoA (MNXM1092909; chebi:57375), C33H54N7O17P3S, charge -4, SMILES CCCCCCCCCCCC(=O)SCCNC(=O)CCNC(=O)[C@H](O)C(C)(C)COP(=O)([O-])OP(=O)([O-])OC[C@H]1O[C@@H](N2C=NC3=C2N=CN=C3N)[C@H](O)[C@@H]1OP(=O)([O-])[O-]
- 1-hexadecanoyl-sn-glycero-3-phospho-(1'-sn-glycerol) (MNXM6605; chebi:75158), C22H44O9P, charge -1, SMILES CCCCCCCCCCCCCCCC(=O)OC[C@@H](O)COP(=O)([O-])OC[C@@H](O)CO
- CoA (MNXM727276; chebi:57287), C21H32N7O16P3S, charge -4, SMILES CC(C)(COP(=O)([O-])OP(=O)([O-])OC[C@H]1O[C@@H](N2C=NC3=C2N=CN=C3N)[C@H](O)[C@@H]1OP(=O)([O-])[O-])[C@@H](O)C(=O)NCCC(=O)NCCS
- 1-hexadecanoyl-2-dodecanoyl-sn-glycero-3-phospho-(1'-sn-glycerol) (MNXM73650; chebi:77001), C34H66O10P, charge -1, SMILES CCCCCCCCCCCCCCCC(=O)OC[C@H](COP(=O)([O-])OC[C@@H](O)CO)OC(=O)CCCCCCCCCCC

The same reaction in each source database:
- Rhea 40107: 1-hexadecanoyl-sn-glycero-3-phospho-(1'-sn-glycerol) + dodecanoyl-CoA = 1-hexadecanoyl-2-dodecanoyl-sn-glycero-3-phospho-(1'-sn-glycerol) + CoA
